PRP43 (SGD:S000003088)
Organism: Saccharomyces cerevisiae S288C
Type: Gene Ontology causal activity model

Annotated activities:
- PRP43 has RNA helicase activity [mutant phenotype: PMID 11886864]
- PRP43 has mRNA binding [high throughput direct assay: PMID 23222640]
- PRP43 acts in maturation of 5.8S rRNA from tricistronic rRNA transcript (SSU-rRNA, 5.8S rRNA, LSU-rRNA) [mutant phenotype: PMID 16382143]
- PRP43 acts in maturation of SSU-rRNA [genetic interaction: PMID 19801658]
- PRP43 acts in spliceosomal complex disassembly [genetic interaction: PMID 17875666]
- PRP43 acts in maturation of LSU-rRNA from tricistronic rRNA transcript (SSU-rRNA, 5.8S rRNA, LSU-rRNA) [mutant phenotype: PMID 16382143]
- PRP43 acts in maturation of SSU-rRNA from tricistronic rRNA transcript (SSU-rRNA, 5.8S rRNA, LSU-rRNA) [mutant phenotype: PMID 16382143]
- PRP43 acts in ribosomal large subunit biogenesis [mutant phenotype: PMID 16382143]
- PRP43 acts in rRNA processing [mutant phenotype: PMID 16382144]
Other statements:
- PRP43 (located in mitochondrion) [high throughput direct assay: PMID 14576278]
- PRP43 (part of 90S preribosome) [high throughput direct assay: PMID 12150911]
- PRP43 (part of post-mRNA release spliceosomal complex) [mutant phenotype: PMID 11886864]